MNXR152685: 4 carboxy 2 hydroxymuconate 6 semialdehyde dehydrogenase

Reaction: NADH + 5-Carboxymethyl-2-hydroxymuconate = 2-Hydroxy-5-carboxymethylmuconate-Semialdehyde + NAD(+) + H2O
Not balanced or not checked.
Compounds:
- NADH (MNXM10; chebi:57945), C21H27N7O14P2, charge -2, SMILES NC(=O)C1=CN([C@@H]2O[C@H](COP(=O)([O-])OP(=O)([O-])OC[C@H]3O[C@@H](N4C=NC5=C4N=CN=C5N)[C@H](O)[C@@H]3O)[C@@H](O)[C@H]2O)C=CC1
- 5-Carboxymethyl-2-hydroxymuconate (MNXM727086; biggM:5cmhm)
- 2-Hydroxy-5-carboxymethylmuconate-Semialdehyde (MNXM730492; biggM:5cmhmsa)
- NAD(+) (MNXM8; chebi:57540), C21H26N7O14P2, charge -1, SMILES NC(=O)C1=CC=C[N+]([C@@H]2O[C@H](COP(=O)([O-])OP(=O)([O-])OC[C@H]3O[C@@H](N4C=NC5=C4N=CN=C5N)[C@H](O)[C@@H]3O)[C@@H](O)[C@H]2O)=C1
- H2O (WATER; mnx:WATER), H2O, charge 0, SMILES [H]O[H]
EC numbers: 1.1.1.312 (2-hydroxy-4-carboxymuconate semialdehyde hemiacetal dehydrogenase); 1.2.1.60 (5-carboxymethyl-2-hydroxymuconic-semialdehyde dehydrogenase)

The same reaction in each source database:
- BiGG CMCMSAD (4 carboxy 2 hydroxymuconate 6 semialdehyde dehydrogenase): 2 H+ + Nicotinamide adenine dinucleotide - reduced + 5-Carboxymethyl-2-hydroxymuconate = H2O H2O + Nicotinamide adenine dinucleotide + 2-Hydroxy-5-carboxymethylmuconate-Semialdehyde
